Mmp7
Organism: Mus musculus
Protein name: Matrilysin

Receptors in cell-cell communication lists:
- Cd44 (CD44 antigen): listed by Baccin 2020, Cain 2020, CellTalkDB, ConnectomeDB2025, LIANA mouse consensus, Skelly 2018; inferred from the human pair; ecm ligand; curators' verdict: not expressed; PMID 11825873
- Cd151 (CD151 antigen): listed by Baccin 2020, Cain 2020, ConnectomeDB2025, LIANA mouse consensus, Skelly 2018; inferred from the human pair; ecm ligand; curators' verdict: not expressed; PMID 16200075
- Erbb4 (Receptor tyrosine-protein kinase erbB-4): listed by Baccin 2020, Cain 2020, LIANA mouse consensus, Skelly 2018; ecm ligand; curators' verdict: not expressed
- Cdh6 (Cadherin-6): listed by Cain 2020, Skelly 2018
- Grin1 (Glutamate receptor ionotropic, NMDA 1): listed by Yuzwa 2016
- Sdc1 (Syndecan-1): listed by LIANA mouse consensus